Curated chemical-gene interactions, Comparative Toxicogenomics Database
Organism: Cricetulus griseus

The compound results in decreased expression of mRNA:
- ATP2C1, ATP6AP2, ATP6V0D1, BAG4, CCNL1, CCNL2, CCT3, DDIT4, EEF1E1, EIF3E, IFRD1, INSIG1, LDHA, MCL1, MLF2, MTCH2, NOX4, PDCD10, PPP2CA, TFB2M, TFRC, TMCC1, TMEM50A, TOMM20, TOMM70A, UBA3, VMP1, ZBTB1, ZFP51 (PMID 21595052)

The compound results in increased expression of mRNA:
- ATOX1, ATP5F1D, CCND2, CNPY3, CYP2D11, EIF4G3, GAB2, GSK3A, ITGA5, MAP1B, MAZ, NDUFS7, PLIN3, RPS24, UBE2O, ZBTB21 (PMID 21595052)

The compound results in decreased expression of protein:
- LDHA, TFRC (PMID 21595052)

The compound results in increased expression of protein:
- CYP2D11 (PMID 21595052)

Compound: Copper Sulfate (MeSH D019327)
